interleukin enhancer-binding factor 3
KEGG ortholog K13090
Symbol: ILF3

Genes in model organisms
- Homo sapiens (human): ILF3
- Mus musculus (house mouse): Ilf3
- Rattus norvegicus (rat): Ilf3
